Other reactions (pathway) (part 5 of 10)

ModelSEED model template for Gram-positive bacteria, version 7. Each reaction is followed by the functional roles that bring it into a model.

Pyruvate + Aminomalonate <=> L-Alanine + Oxomalonate (rxn02127; conditional)
H2O + H+ + Sepiapterin <=> NH3 + Xanthopterin-B2 (rxn02131; conditional)
FAD + H+ + Sphinganine <=> Sphingoid + FADH2 (rxn02135; conditional)
Pyruvate + D-Methionine <=> L-Alanine + 4-methylthio 2-oxobutyrate (rxn02153; conditional)
D-Arabinonate <=> H2O + 2-Dehydro-3-deoxy-D-xylonate (rxn02172; conditional)
NAD + Pregnan-21-ol <=> NADH + H+ + Pregnan-21-al (rxn02179; conditional)
NADPH + H+ + Pregnan-21-al <=> NADP + Pregnan-21-ol (rxn02180; conditional)
2-Oxoglutarate + L-Norleucine <=> L-Glutamate + 2-Oxohexanoate (rxn02188; conditional)
  requires: 2-aminohexanoate transaminase (EC 2.6.1.67)
Acetyl-CoA + Gentamicin C1a => CoA + H+ + N2'-Acetylgentamicin C1a (rxn02191; conditional)
Acetyl-CoA + Chloramphenicol => CoA + Chloramphenicol 3-acetate (rxn02199; conditional)
Isonocardicin A <=> Nocardicin A (rxn02206; conditional)
NAD + (R)-1,2-Propanediol <=> NADH + H+ + D-Lactaldehyde (rxn02209; conditional)
  requires: Lactaldehyde reductase (EC 1.1.1.77)
2-Dehydro-3-deoxy-D-fuconate <=> Pyruvate + D-Lactaldehyde (rxn02210; conditional)
NAD + GSH + D-Lactaldehyde <=> NADH + H+ + (R)-S-Lactoylglutathione (rxn02211; gapfilling)
UDP-glucose + H+ + Indoleacetate <=> UDP + Indole-3-acetyl-beta-1-D-glucose (rxn02220; conditional)
ATP + L-Lysine + Indoleacetate => ADP + Phosphate + H+ + N6-[(Indol-3-yl)acetyl]-L-lysine (rxn02221; conditional)
Uracil + O-Acetyl-L-serine <=> Acetate + H+ + Willardiine (rxn02245; conditional)
3-phosphoadenylylsulfate + Renilla luciferin <=> Adenosine 3-5-bisphosphate + H+ + Luciferyl sulfate (rxn02249; conditional)
Dihydrolipoamide + 2-Methylbutyryl-CoA <=> CoA + S-(2-Methylbutanoyl)-dihydrolipoamide (rxn02271; gapfilling)
H2O + O2 + 2,5-Dihydroxypyridine => Formate + 2 H+ + Maleamate (rxn02293; conditional)
2-Oxoglutarate + L-Diiodotyrosine <=> L-Glutamate + 3,5-Diiodo-4-hydroxyphenylpyruvate (rxn02294; conditional)
H2O + N2,6-Disulfo-D-glucosamine <=> Sulfate + H+ + N-Sulfo-D-glucosamine (rxn02301; conditional)
2-Oxoglutarate + (S)-3-Hydroxybutanoate <=> Acetoacetate + (R)-2-Hydroxyglutarate (rxn02306; conditional)
O2 + Pyrogallol => 2 H+ + 4-Oxalocrotonate (rxn02323; conditional)
2-Oxoglutarate + Ornithine <=> L-Glutamate + 2-Oxo-5-aminovalerate (rxn02325; conditional)
ATP + Nucleoside 5'-phosphate => AMP + H+ + 5'-Phosphonucleoside 3'-diphosphate (rxn02333; conditional)
UDP-glucose + H+ + Flavonol <=> UDP + Flavonol 3-O-D-glucoside (rxn02340; conditional)
1,3-Propanediamine + S-Adenosylmethioninamine <=> H+ + 5-Methylthioadenosine + Bis(3-aminopropyl)amine (rxn02343; conditional)
UDP-glucose + H+ + Gallate <=> UDP + beta-Glucogallin (rxn02361; conditional)
GTP + alpha-D-Hexose 1-phosphate => PPi + H+ + GDPhexose (rxn02378; conditional)
alpha-D-Hexose 1-phosphate <=> alpha-D-Hexose 6-phosphate (rxn02379; conditional)
NADPH + O2 + H+ + 17alpha-Hydroxyprogesterone => H2O + NADP + 21-Deoxycortisol (rxn02387; gapfilling)
NAD + (R)-3-(4-Hydroxyphenyl)lactate <=> NADH + H+ + p-hydroxyphenylpyruvate (rxn02393; conditional)
NADP + (R)-3-(4-Hydroxyphenyl)lactate <=> NADPH + H+ + p-hydroxyphenylpyruvate (rxn02395; conditional)
N,N-Dimethylaniline N-oxide <=> Formaldehyde + N-Methylaniline (rxn02399; conditional)
H2O + 3-Hydroxyisobutyryl-CoA => CoA + 2 H+ + 3-Hydroxyisobutyrate (rxn02406; conditional)
4-(2-Aminophenyl)-2,4-dioxobutanoate <=> H2O + H+ + Kynurenate (rxn02467; gapfilling)
H2O + trans-2'-Carboxybenzalpyruvate <=> Pyruvate + o-Formylbenzoic acid (rxn02481; conditional)
H2O + GA2 <=> N-Acetyl-D-chondrosamine + LacCer (rxn02495; conditional)
H2O + NAD + 3alpha,7alpha,12alpha-Trihydroxy-5beta-cholestan-26-al <=> NADH + 2 H+ + 3alpha,7alpha,12alpha-Trihydroxy-5beta-cholestanate (rxn02505; conditional)
Oxidized dithiothreitol + 3-Hydroxy-vitamin K <=> Dithiothreitol + Vitamin K1 oxide (rxn02510; conditional)
H2O + Bromochloromethane <=> Formaldehyde + 2 H+ + Cl- + HBr (rxn02515; conditional)
H+ + Propynoate + PQQH2 <=> H2O + Pyrroloquinoline-quinone + 2-Propyn-1-al (rxn02520; conditional)
O2 + Gallate => H2O + H+ + 2-Pyrone-4,6-dicarboxylate (rxn02532; conditional)
O2 + Gallate => 2 H+ + 4-Carboxy-2-hydroxyhexa-2,4-dienedioate (rxn02533; conditional)
Methanol + Gallate <=> H2O + 3-O-Methylgallate (rxn02534; gapfilling)
H+ + 6-Methylsalicylate => CO2 + m-Cresol (rxn02546; conditional)
NADPH + O2 + H+ + p-Cresol => H2O + NADP + 3-Methylcatechol (rxn02547; gapfilling)
O-Acetyl-L-serine + Selenide <=> Acetate + H+ + Selenocysteine (rxn02571; conditional)
Acetyl-CoA + Imidazole => CoA + N-Acetylimidazole (rxn02585; conditional)
S-Adenosyl-L-methionine + Licodione <=> S-Adenosyl-homocysteine + H+ + 2'-O-Methyllicodione (rxn02587; conditional)
H2O + Testololactone <=> H+ + Testolate (rxn02603; conditional)
Acetyl-CoA + Cysteamine => CoA + S-Acetylthioethanolamine (rxn02607; conditional)
3-phosphoadenylylsulfate + Psychosine <=> Adenosine 3-5-bisphosphate + H+ + Psychosine sulfate (rxn02628; conditional)
H2O + Triacetate lactone <=> Triacetate (rxn02630; conditional)
2 S-Adenosyl-L-methionine + Desmosterol <=> 2 S-Adenosyl-homocysteine + 2 H+ + Stigmasterol (rxn02644; gapfilling)
Feruloyl-CoA + Mucic acid => CoA + O-Feruloylgalactarate (rxn02646; conditional)
PPi + H+ + Trichodiene <=> NPP (rxn02658; gapfilling)
H+ + L-2-Amino-acetoacetate => CO2 + Aminoacetone (rxn02666; spontaneous)
  requires: NADP-dependent 3-hydroxy acid dehydrogenase YdfG (EC 1.1.1.381)
Carnitine + Octanoyl-CoA => CoA + L-Octanoylcarnitine (rxn02681; conditional)
Acetone + Pyruvate oxime <=> Pyruvate + Acetoxime (rxn02691; conditional)
H2O + 2 NAD + dTDP-galactose <=> 2 NADH + 3 H+ + dTDP-D-galacturonate (rxn02708; conditional)
Gluconolactone + Sinapoyl-CoA => CoA + O-Sinapoylglucarolactone (rxn02723; conditional)
UDP-glucosamine <=> UDP-galactosamine (rxn02737; conditional)
  requires: UDP-glucosamine 4-epimerase (EC 5.1.3.16)
Acetyl-CoA + H+ + Glutaconic acid <=> Acetate + Glutaconyl-1-CoA (rxn02740; conditional)
H2O + O2 + N1-Acetylspermine => H2O2 + N1-Acetylspermidine + 3-Aminopropanal (rxn02752; conditional)
3-phosphoadenylylsulfate + Phenolic steroid <=> Adenosine 3-5-bisphosphate + H+ + Steroid O-sulfate (rxn02773; conditional)
2-Oxoglutarate + T3 <=> L-Glutamate + 3,5,3'-Triiodothyropyruvate (rxn02778; conditional)
NADH + O2 + H+ + 2-Biphenylol => H2O + NAD + 3-Phenylcatechol (rxn02786; conditional)
FADH2 + Chenodiol <=> H2O + FAD + H+ + Lithocholate (rxn02797; conditional)
3-phosphoadenylylsulfate + Taurolithocholate <=> Adenosine 3-5-bisphosphate + H+ + Taurolithocholate sulfate (rxn02801; conditional)
Palmitoyl-CoA + Mucus glycoprotein => CoA + O-Palmitoylglycoprotein (rxn02824; conditional)
Acetyl-CoA + N-Hydroxyarylamine => CoA + N-Acetoxyarylamine (rxn02825; conditional)
2-Oxoglutarate + 6-Acetamido-3-aminohexanoate <=> L-Glutamate + 6-Acetamido-3-oxohexanoate (rxn02829; conditional)
O2 + 2-Dehydro-D-glucose => H2O2 + 2-Dehydro-D-glucono-1,5-lactone (rxn02841; gapfilling)
Acetyl-CoA + H+ + 5-Hydroxypentanoate <=> Acetate + 5-Hydroxypentanoyl-CoA (rxn02848; conditional)
FAD + H+ + 3-Dehydrosphinganine <=> FADH2 + 3-Ketosphingosine (rxn02863; gapfilling)
Dihydrolipoamide + Isovaleryl-CoA <=> CoA + S-(3-Methylbutanoyl)-dihydrolipoamide (rxn02867; gapfilling)
H2O + 2-Oxohept-3-enedioate <=> 4-Hydroxy-2-ketopimelate (rxn02882; conditional)
NAD + Lithocholate <=> NADH + H+ + 3-Oxo-5beta-cholanate (rxn02890; conditional)
Homocysteine + Dimethylsulfonioacetate <=> L-Methionine + H+ + S-Methylthioglycolate (rxn02901; conditional)
DOC <=> 20-Hydroxy-3-oxopregn-4-en-21-al (rxn02907; conditional)
UDP-glucose + Glycoprotein D-mannose <=> H+ + UMP + Glycoprotein 6-(D-glucose-1-phospho)-D-mannose (rxn02918; conditional)
H2O + Glycoprotein 6-(D-glucose-1-phospho)-D-mannose <=> H+ + Glucose-1-phosphate + Glycoprotein D-mannose (rxn02919; conditional)
N-Acetyl-D-chondrosamine + Trihexosylceramide <=> H2O + Globoside (rxn02922; conditional)
Oxalyl-CoA + L-2,3-Diaminopropionate => CoA + H+ + N3-Oxalyl-L-2,3-diaminopropanoate (rxn02940; conditional)
3-phosphoadenylylsulfate + L-Tyrosine methyl ester <=> Adenosine 3-5-bisphosphate + H+ + L-Tyrosine methyl ester 4-sulfate (rxn02941; conditional)
2-Oxoglutarate + D-4-Hydroxyphenylglycine <=> L-Glutamate + 4-Hydroxybenzoylformate (rxn02956; conditional)
ATP + Deoxy-5-methylcytidylate => ADP + 5-Methyldeoxycytidine diphosphate (rxn02957; conditional)
NADPH + O2 + H+ + (Z)-4-Hydroxyphenylacetaldehyde-oxime => 2 H2O + NADP + 4-Hydroxymandelonitrile (rxn02998; conditional)
L-Inositol + Indole-3-acetyl-beta-1-D-glucoside <=> D-Glucose + Indole-3-acetyl-myo-inositol (rxn03009; conditional)
UDP-galactose + Indole-3-acetyl-myo-inositol <=> UDP + 5-O-(Indol-3-ylacetyl-myo-inositol) D-galactoside (rxn03010; conditional)
UDP-L-arabinose + Indole-3-acetyl-myo-inositol <=> UDP + Indol-3-ylacetyl-myo-inositol L-arabinoside (rxn03011; conditional)
2-Oxoglutarate + S-(4-Bromophenyl)-L-cysteine <=> L-Glutamate + S-(4-Bromophenyl)-mercaptopyruvate (rxn03013; conditional)
Malonyl-CoA + Flavonol 3-O-D-glucoside => CoA + Flavonol 3-O-(6-O-malonyl-beta-D-glucoside) (rxn03027; conditional)
2-Oxoglutarate + dTDP-4-amino-4,6-dideoxy-D-galactose <=> L-Glutamate + dTDP-4-oxo-6-deoxy-D-glucose (rxn03066; conditional)
  requires: dTDP-4-amino-4,6-dideoxygalactose transaminase (EC 2.6.1.59)
3-phosphoadenylylsulfate + UDP-N-acetyl-D-galactosamine 4-sulfate <=> Adenosine 3-5-bisphosphate + H+ + UDP-N-acetyl-D-galactosamine 4,6-bissulfate (rxn03088; conditional)
4-Carboxy-2-oxo-3-hexenedioate <=> 4-Carboxy-2-hydroxyhexa-2,4-dienedioate (rxn03092; conditional)
NAD + 3beta-Hydroxy-4beta-methyl-5alpha-cholest-7-ene-4alpha-carboxylate => NADH + CO2 + 4alpha-Methyl-5alpha-cholest-7-en-3-one (rxn03093; conditional)
UDP-galactose + N-Acetyl-beta-D-glucosaminyl-glycopeptide <=> UDP + beta-D-Galactosyl-1,4-N-acetyl-beta-D-glucosaminylglycopeptide (rxn03100; conditional)
beta-Glucogallin + 1,2,3,6-Tetrakis-O-galloyl-beta-D-glucose <=> D-Glucose + H+ + Pentagalloyl-beta-D-glucose (rxn03101; conditional)
H2O + NAD + 3alpha,7alpha-Dihydroxy-5beta-cholestan-26-al <=> NADH + 2 H+ + 3alpha,7alpha-Dihydroxy-5beta-cholestanate (rxn03106; conditional)
ATP + CoA + 3alpha,7alpha-Dihydroxy-5beta-cholestanate => PPi + AMP + 3alpha,7alpha-Dihydroxy-5beta-cholestanoyl-CoA (rxn03107; conditional)
O2 + Methane + MPTP => Methanol + 1-Methyl-4-phenyl-1,2,3,6-tetrahydropyridine N-oxide (rxn03117; gapfilling)
UDP-galactose + N-Acetyllactosamine <=> UDP + alpha-D-Galactosyl-1,3-beta-D-galactosyl-1,4-N-acetyl-D-glucosamine (rxn03123; conditional)
FAD + H+ + 3alpha,7alpha-Dihydroxy-5beta-cholestanoyl-CoA <=> FADH2 + 3alpha,7alpha-Dihydroxy-5beta-cholest-24-enoyl-CoA (rxn03129; conditional)
GDP-L-fucose + 1,3-beta-D-Galactosyl-N-acetyl-D-glucosaminyl-R <=> GDP + 1,3-beta-D-Galactosyl-(alpha-1,4-L-fucosyl)-N-acetyl-D-glucosaminyl- R (rxn03132; conditional)
NAD + (5Z)-(15S)-11alpha-Hydroxy-9,15-dioxoprostanoate <=> NADH + H+ + (5Z,13E)-11alpha-Hydroxy-9,15-dioxoprost-13-enoate (rxn03133; conditional)
NADP + (5Z)-(15S)-11alpha-Hydroxy-9,15-dioxoprostanoate <=> NADPH + H+ + (5Z,13E)-11alpha-Hydroxy-9,15-dioxoprost-13-enoate (rxn03134; conditional)
ATP + CoA + 3alpha,7alpha,12alpha-Trihydroxy-5beta-cholestanate => PPi + AMP + 3alpha,7alpha,12alpha-Trihydroxy-5beta-cholestanoyl-CoA (rxn03145; conditional)
FAD + H+ + 3alpha,7alpha,12alpha-Trihydroxy-5beta-cholestanoyl-CoA <=> FADH2 + 3alpha,7alpha,12alpha-Trihydroxy-5beta-cholest-24-enoyl-CoA (rxn03148; conditional)
UDP-galactose + beta-D-Galactosyl-beta-1,4-N-acetyl-D-glucosaminylglycopeptide <=> UDP + alpha-D-Galactosyl-1,3-D-galactosylbeta-1,4-N-acetyglucosaminyl- glycopeptide (rxn03158; gapfilling)
UDP-galactose + Ceramidetrihexoside <=> UDP + Lc4Cer (rxn03162; conditional)
CMP-N-acetylneuraminate + alpha-N-Acetylneuraminyl-2,3-beta-D-galactosyl-1,3-N-acetyl-D- galactosaminyl-R <=> CMP + H+ + alpha-N-Acetylneuraminyl-2,3-beta-D-galactose-1,3-(alpha-N- acetylneuraminyl-2,6)-N-acetyl-D-galactosaminyl-R (rxn03170; conditional)
CMP-N-acetylneuraminate + GD1a <=> CMP + H+ + GT1b (rxn03185; conditional)
UDP-N-acetylglucosamine + 6-(2-[N-Acetyl-beta-D-glucosaminyl]-alpha-D-mannosyl)-beta-D- mannosyl-R <=> UDP + 6-(2,6-Bis[N-acetyl-beta-D-glucosaminyl]-alpha-D-mannosyl)-beta-D- mannosyl-R (rxn03187; conditional)
2 H+ + 3 Malonyl-CoA + 3-Hydroxybenzoyl-CoA => 4 CoA + 3 CO2 + 2,3',4,6-Tetrahydroxybenzophenone (rxn03223; conditional)
S-Adenosyl-L-methionine + 6-O-Methylnorlaudanosoline <=> S-Adenosyl-homocysteine + H+ + Nororientaline (rxn03227; conditional)
L-Lysine 1,6-lactam <=> D-2-Amino-hexano-6-lactam (rxn03238; conditional)
H2O + 3-Ketolactose <=> beta-D-Glucose + 3-Keto-beta-D-galactose (rxn03273; conditional)
H2O + Cholesterol-5beta,6beta-epoxide <=> 3beta,5alpha,6beta-Cholestanetriol (rxn03278; conditional)
H2O + Cholesterol-5alpha,6beta-epoxide <=> 3beta,5alpha,6beta-Cholestanetriol (rxn03279; gapfilling)
Propionyl-CoA + Chenodeoxyglycocholoyl-CoA => CoA + 3alpha,7alpha-Dihydroxy-5beta-24-oxocholestanoyl-CoA (rxn03288; gapfilling)
NADPH + O2 + H+ + 17alpha,21-Dihydroxypregnenolone => H2O + NADP + 11beta,17alpha,21-Trihydroxypregnenolone (rxn03318; gapfilling)
NADPH + O2 + H+ + 20alpha-Hydroxycholesterol => H2O + NADP + 20alpha,22beta-Dihydroxycholesterol (rxn03321; gapfilling)
NADPH + O2 + H+ + 22beta-Hydroxycholesterol => H2O + NADP + 20alpha,22beta-Dihydroxycholesterol (rxn03322; gapfilling)
S + Hercynine <=> Ergothioneine (rxn03332; gapfilling)
O2 + Quinoline-3,4-diol => CO + Formylanthranilate (rxn03364; conditional)
H2O + Selenocystathionine <=> NH3 + 2-Oxobutyrate + Selenocysteine (rxn03374; conditional)
H2O + Se-Adenosylselenohomocysteine <=> Adenosine + Selenohomocysteine (rxn03378; conditional)
L-Serine + Selenohomocysteine <=> H2O + Selenocystathionine (rxn03380; conditional)
Selenocysteine + O-Acetylhomoserine <=> Acetate + H+ + Selenocystathionine (rxn03382; conditional)
S-Adenosyl-L-methionine + 2-Hexaprenyl-6-hydroxyphenol <=> S-Adenosyl-homocysteine + H+ + 2-Hexaprenyl-6-methoxyphenol (rxn03389; conditional)
Isochorismate + Succinatesemialdehyde-thiamindiphosphateanion <=> Pyruvate + TPP + SHCHC (rxn03398; gapfilling)
UDP-N-acetylglucosamine + N-acetylmuramoyl-L-alanyl-D-glutamyl-L-lysyl-D-alanyl-D-alanine-diphosphoundecaprenol <=> UDP + Undecaprenyl-diphospho-N-acetylmuramoyl-(N-acetylglucosamine)-L-alanyl-D-glutamyl-L-lysyl-D-alanyl-D-alanine (rxn03405; gapfilling)
PQQH2 + 2-Propyn-1-al <=> Pyrroloquinoline-quinone + NA 1986 (rxn03431; conditional)
D-Glucose + Tyrosol <=> H2O + Salidroside (rxn03444; gapfilling)
Dimethylallyltryptophan <=> H2O + Elymoclavine (rxn03448; gapfilling)
CoA + CO2 + 3-Ketosphingosine <=> L-Serine + H+ + (2E)-Hexadecenoyl-CoA (rxn03457; gapfilling)
CMP-N-acetylneuraminate + GT1a <=> CMP + H+ + GQ1 (rxn03463; conditional)
CMP-N-acetylneuraminate + GT1b <=> CMP + H+ + GQ1 (rxn03464; conditional)
Neu5Ac + GT1b <=> H2O + GQ1 (rxn03465; conditional)
H2O + GT1b <=> Neu5Ac + GD1b (rxn03467; conditional)
2 H2O + 2 H+ + Methylenediurea => CO2 + 2 NH3 + N-(Hydroxymethyl)urea (rxn03505; conditional)
H2O + N-(Aminomethyl)urea <=> NH3 + N-(Hydroxymethyl)urea (rxn03508; conditional)
NADH + O2 + Vanillin => H2O + NAD + Vanillate (rxn03585; conditional)
H2O + 2-Oxohex-trans-4-enoate <=> 4-Hydroxy-2-oxohexanoate (rxn03609; conditional)
NAD + Formaldehyde + Mycothiol <=> NADH + H+ + S-Formylmycothiol (rxn03618; conditional)
O2 + L-Tryptophan => H2O2 + H+ + alpha,beta-Didehydrotryptophan (rxn03627; conditional)
Cytochrome c2+ + Fe+3 <=> Cytochrome c3+ + Fe+2 (rxn03628; conditional)
NADH + O2 + 2 H+ + Myristoyl-CoA => 2 H2O + NAD + (11E)-Tetradecenoyl-CoA (rxn03631; conditional)
NADH + O2 + 2 H+ + Myristoyl-CoA => 2 H2O + NAD + (11Z)-Tetradecenoyl-CoA (rxn03632; conditional)
Phosphate + Lacto-N-biose <=> N-Acetyl-D-glucosamine + D-Galactose 1-phosphate (rxn03634; conditional)
H+ + Glycerol-3-phosphate + ADPglucose <=> ADP + 2-(beta-D-Glucosyl)-sn-glycerol 3-phosphate (rxn03635; conditional)
Propionyl-CoA + 4,8,12-Trimethyltridecanoyl-CoA => CoA + 3-Oxopristanoyl-CoA (rxn03636; conditional)
3 H+ + 3 Malonyl-CoA + Isovaleryl-CoA => 4 CoA + 3 CO2 + 3-Methyl-1-(2,4,6-trihydroxyphenyl)butan-1-one (rxn03637; conditional)
4-Methylaminobutanal <=> H2O + 1-Methylpyrrolinium (rxn03640; gapfilling)
NADH + O2 + H+ + 1-Phenylethanol => 2 H2O + NAD + Acetophenone (rxn03726; gapfilling)
NAD + L-Glutamine + L-Inositol <=> NADH + H+ + 2-Oxoglutaramate + scyllo-Inosamine (rxn03802; gapfilling)
dTDP-4-oxo-6-deoxy-D-glucose <=> H2O + dTDP-3,4-dioxo-2,6-dideoxy-D-glucose (rxn03807; conditional)
S-Adenosyl-L-methionine + dTDP-4-oxo-2,6-dideoxy-L-glucose <=> S-Adenosyl-homocysteine + H+ + dTDP-4-oxo-3-methyl-2,6-dideoxy-beta-L-glucose (rxn03817; gapfilling)
2 H2O + ATP + NAD + CoA + FAD + Melilotate => NADH + PPi + AMP + Acetyl-CoA + 2 H+ + SALC + FADH2 (rxn03826; gapfilling)
H2O + H+ + Biuret => CO2 + NH3 + Urea (rxn03848; conditional)
NADP + 3-Hydroxybutanoyl-CoA <=> NADPH + 2 H+ + Acetoacetyl-CoA (rxn03861; conditional)
CMP-N-acetylneuraminate + beta-D-Galactosyl-1,4-N-acetyl-D-glucosaminyl-glycoprotein <=> CMP + H+ + alpha-N-Acetylneuraminyl-2,6-beta-D-galactosyl-1,4-N-acetyl-D- glucosaminyl-glycoprotein (rxn03862; conditional)
H2O + H+ + Crotonyl-CoA <=> 3-Hydroxybutanoyl-CoA (rxn03874; conditional)
Undecaprenylphosphate + UDP-N-acetylmuramoyl-L-alanyl-D-glutamyl-L-lysyl-D-alanyl-D-alanine <=> UMP + N-acetylmuramoyl-L-alanyl-D-glutamyl-L-lysyl-D-alanyl-D-alanine-diphosphoundecaprenol (rxn03902; gapfilling)
UDP-N-acetyl-D-galactosamine + Trihexosylceramide <=> UDP + Globoside (rxn03905; conditional)
NAD + Isoamyl alcohol <=> NADH + H+ + 3-Methylbutanal (rxn03955; conditional)
NADP + Isoamyl alcohol <=> NADPH + H+ + 3-Methylbutanal (rxn03956; conditional)
O2 + Adenosine => H2O2 + 5'-Dehydroadenosine (rxn03966; conditional)
NADP + Reduced riboflavin <=> NADPH + 2 H+ + Riboflavin (rxn03976; conditional)
  requires: NAD(P)H-flavin reductase (EC 1.5.1.41) (EC 1.16.1.3)
NADP + Acetoacetate + CoM => NADPH + CO2 + 2-Oxopropyl-CoM (rxn03979; conditional)
O2 + 2-Oxoglutarate + Phytanoyl-CoA => CO2 + Succinate + 2-Hydroxyphytanoyl-CoA (rxn03988; conditional)
NADPH + O2 + H+ + Quinine => H2O + NADP + 3-Hydroxyquinine (rxn03992; conditional)
NADH + O2 + H+ + Propene => H2O + NAD + (R)-1,2-Epoxypropane (rxn03994; conditional)
NADH + O2 + H+ + Propene => H2O + NAD + (S)-1,2-Epoxypropane (rxn03995; conditional)
NADH + O2 + H+ + 4beta-Hydroxymethyl-4alpha-methyl-5alpha-cholest-7-en-3beta-ol => 2 H2O + NAD + 3beta-Hydroxy-4beta-methyl-5alpha-cholest-7-ene-4alpha-carbaldehyde (rxn03998; conditional)
2 H2O + ATP + CO2 + Acetone => 2 Phosphate + AMP + 4 H+ + Acetoacetate (rxn04000; conditional)
NADPH + O2 + H+ + 4beta-Hydroxymethyl-4alpha-methyl-5alpha-cholest-7-en-3beta-ol => 2 H2O + NADP + 3beta-Hydroxy-4beta-methyl-5alpha-cholest-7-ene-4alpha-carbaldehyde (rxn04002; conditional)
NADPH + O2 + 3beta-Hydroxy-4beta-methyl-5alpha-cholest-7-ene-4alpha-carbaldehyde => H2O + NADP + 3beta-Hydroxy-4beta-methyl-5alpha-cholest-7-ene-4alpha-carboxylate (rxn04003; conditional)
2 GSH + H+ + Methylarsonate <=> H2O + Oxidized glutathione + Methylarsonite (rxn04005; conditional)
S-Adenosyl-L-methionine + Arsenite <=> S-Adenosyl-homocysteine + H+ + Methylarsonate (rxn04009; conditional)
UDP-glucose + Quinol <=> UDP + Ursin (rxn04022; conditional)
O2 + p-hydroxyphenylpyruvate => CO2 + 4-Hydroxymandelate (rxn04029; conditional)
H2O + 5-PP-InsP5 => Phosphate + H+ + Phytate (rxn04030; conditional)
H2O + Maleimide <=> H+ + Maleamate (rxn04032; conditional)
H2O + 2-(beta-D-Glucosyl)-sn-glycerol 3-phosphate => Phosphate + H+ + 2-(beta-D-Glucosyl)-sn-glycerol (rxn04038; conditional)
ATP + Phytate => ADP + 1-Diphosinositol pentakisphosphate (rxn04039; conditional)
ADP + D-Glucose <=> AMP + 2 H+ + D-glucose-6-phosphate (rxn04042; conditional)
ADP + D-fructose-6-phosphate <=> AMP + 2 H+ + D-fructose-1,6-bisphosphate (rxn04043; conditional)
  requires: ADP-dependent glucokinase (EC 2.7.1.147)
ATP + Deoxynucleoside => ADP + Deoxynucleoside 5'-phosphate (rxn04044; conditional)
Oxidized dithiothreitol + 2-Hydroxy-vitamin K <=> Dithiothreitol + Vitamin K1 oxide (rxn04063; conditional)
H2O + O2 + D-Alanine => NH3 + Pyruvate + H2O2 (rxn04092; conditional)
H2O + O2 + Sarcosine => H2O2 + Glyoxalate + Methanamine (rxn04093; conditional)
NADP + L-Serine <=> NADPH + H+ + 2-Aminomalonate semialdehyde (rxn04137; conditional)
H2O + O2 + Methanamine => NH3 + H2O2 + Formaldehyde (rxn04140; conditional)
NADPH + 2 Farnesyldiphosphate => NADP + 2 PPi + H+ + Supraene (rxn04147; conditional)
dTDP-4-oxo-6-deoxy-D-glucose <=> dTDP-3-oxo-6-deoxy-D-glucose (rxn04286; gapfilling)
NADPH + H+ + dTDP-4-oxo-2,6-dideoxy-D-glucose <=> NADP + dTDP-L-olivose (rxn04293; gapfilling)
Soyasapogenol B + beta-Fabatriose <=> H2O + Soyasaponin I (rxn04361; gapfilling)
Acetyl-CoA + H+ + 2 Malonyl-CoA => 3 CoA + 2 CO2 + Triacetate lactone (rxn04368; gapfilling)
3 H+ + 3 Malonyl-CoA + Feruloyl-CoA => 4 CoA + 3 CO2 + Homoeriodictyol (rxn04369; gapfilling)
3 H+ + 3 Malonyl-CoA + Caffeoyl-CoA => 4 CoA + 3 CO2 + Eriodictyol (rxn04370; gapfilling)
S-Adenosyl-L-methionine + Homoprotocatechuate <=> S-Adenosyl-homocysteine + H+ + 3-Methoxy-4-hydroxyphenylacetate (rxn04380; gapfilling)
H+ + 2-Aminomalonate semialdehyde => CO2 + Aminoacetaldehyde (rxn04645; gapfilling)
2-Oxoglutarate + H+ + Isochorismate => CO2 + Pyruvate + SHCHC (rxn04675; gapfilling)
TPP + D-Xylulose5-phosphate <=> Glyceraldehyde3-phosphate + 2-(1,2-Dihydroxyethyl)-TPP (rxn04676; conditional)
Formaldehyde + 2-(1,2-Dihydroxyethyl)-TPP <=> TPP + Glycerone (rxn04677; conditional)
TPP + Sedoheptulose7-phosphate <=> ribose-5-phosphate + 2-(1,2-Dihydroxyethyl)-TPP (rxn04678; conditional)
NADPH + H+ + GDP-4-keto-6-L-deoxygalactose <=> NADP + GDP-L-fucose (rxn04866; conditional)
NADP + 3beta-Hydroxy-4beta-methyl-5alpha-cholest-7-ene-4alpha-carboxylate => NADPH + CO2 + 4alpha-Methyl-5alpha-cholest-7-en-3-one (rxn04947; conditional)
H2O + 2 NADP + dTDP-galactose <=> 2 NADPH + 3 H+ + dTDP-D-galacturonate (rxn04948; conditional)
H2O + NAD + L-Aspartate <=> NADH + NH3 + Oxaloacetate + H+ (rxn04952; conditional)
H2O + NADP + L-Aspartate <=> NADPH + NH3 + Oxaloacetate + H+ (rxn04953; conditional)
O2 + 2-Oxoglutarate + Gibberellin 44 => CO2 + Succinate + H+ + Gibberellin 19 (rxn04965; conditional)
O2 + 2-Oxoglutarate + 2'-Deoxymugineic acid => CO2 + Succinate + Mugineic acid (rxn04966; conditional)
O2 + 2-Oxoglutarate + Mugineic acid => CO2 + Succinate + 3-Epihydroxymugineic acid (rxn04967; conditional)
O2 + 2-Oxoglutarate + 2'-Deoxymugineic acid => CO2 + Succinate + 3-Epihydroxy-2'-deoxymugineic acid (rxn04968; conditional)
NADH + O2 + H+ + Benzoate => NAD + 1,2-Dihydroxycyclohexa-3,5-diene-1-carboxylate (rxn04969; conditional)
NADH + O2 + H+ + Propene => H2O + NAD + 1,2-Epoxypropane (rxn04973; conditional)
NADPH + O2 + H+ + Lithocholate => H2O + NADP + Murideoxycholic acid (rxn04982; conditional)
NADPH + O2 + H+ + Lithocholate => H2O + NADP + Hyodeoxycholate (rxn04985; conditional)
O2 + L-Tryptophan + Tetrahydrobiopterin => 5-Hydroxy-L-tryptophan + 4a-Hydroxytetrahydrobiopterin (rxn04991; conditional)
NADPH + O2 + 2 H+ + Myristoyl-CoA => 2 H2O + NADP + (11E)-Tetradecenoyl-CoA (rxn04994; conditional)
NADPH + O2 + 2 H+ + Myristoyl-CoA => 2 H2O + NADP + (11Z)-Tetradecenoyl-CoA (rxn04995; conditional)
H2O + FAD + H+ + Deoxycholate <=> Cholate + FADH2 (rxn04997; conditional)
S-Adenosyl-L-methionine + Sarcosine <=> S-Adenosyl-homocysteine + H+ + Dimethylglycine (rxn05010; conditional)
S-Adenosyl-L-methionine + Dimethylglycine <=> S-Adenosyl-homocysteine + H+ + BET (rxn05011; conditional)
L-Threonine + Fluoroacetaldehyde <=> Acetaldehyde + 4-Fluoro-L-threonine (rxn05014; conditional)
Acetyl-CoA + 10-Desacetyltaxuyunnanin C => CoA + Taxuyunnanin C (rxn05018; conditional)
H+ + GDP-mannose + Undecaprenylphosphate <=> GDP + D-Mannosyl-1-phosphoundecaprenol (rxn05021; conditional)
Phosphate + TRHL <=> D-Glucose + Glucose-1-phosphate (rxn05026; conditional)
Isopentenyldiphosphate + all trans Decaprenyl diphosphate => PPi + H+ + Bactoprenyl diphosphate (rxn05030; conditional)
  requires: Undecaprenyl diphosphate synthase (EC 2.5.1.31)
2-Oxoglutarate + Nicotianamine <=> L-Glutamate + 3''-Deamino-3''-oxonicotianamine (rxn05037; conditional)
ATP + L-Inositol => ADP + H+ + Inositol 3-phosphate (rxn05038; conditional)
3-phosphoadenylylsulfate + Glycolithocholate <=> Adenosine 3-5-bisphosphate + H+ + Sulfoglycolithocholate (rxn05042; conditional)
3-phosphoadenylylsulfate + Glycochenodeoxycholate <=> Adenosine 3-5-bisphosphate + H+ + Glycochenodeoxycholate 7-sulfate (rxn05043; conditional)
Oxalate + Formyl-CoA <=> Formate + Oxalyl-CoA (rxn05044; conditional)
  requires: Formyl-coenzyme A transferase (EC 2.8.3.16)
H+ + 4-Hydroxyphenylacetate => CO2 + p-Cresol (rxn05061; conditional)
O2 + 2-Oxoglutarate + Flavanone => CO2 + Succinate + Dihydroflavonol (rxn05073; conditional)
UDP-L-rhamnose + Flavanone 7-O-glucoside <=> UDP + Flavanone 7-O-[beta-L-rhamnosyl-(1->2)-beta-D-glucoside] (rxn05078; conditional)
UDP-glucose + Flavonol 3-O-D-glucoside <=> UDP + Flavonol 3-O-beta-D-glucosyl-(1->2)-beta-D-glucoside (rxn05080; conditional)
UDP-glucose + Flavonol 3-O-beta-D-glucosyl-(1->2)-beta-D-glucoside <=> UDP + Flavonol 3-O-beta-D-glucosyl-(1->2)-beta-D-glucosyl-(1->2)-beta-D-glucoside (rxn05081; conditional)
NADP + Sorbitol <=> NADPH + H+ + L-Sorbose (rxn05085; conditional)
O2 + 2-Oxoglutarate + Resivit => H2O + CO2 + Succinate + cis-Dihydroquercetin (rxn05094; conditional)
O2 + 2-Oxoglutarate + Flavanone => H2O + CO2 + Succinate + Flavone (rxn05095; conditional)
O2 + 2-Oxoglutarate + Dihydroflavonol => H2O + CO2 + Succinate + H+ + Flavonol (rxn05096; conditional)
NADPH + O2 + H+ + Flavanone => H2O + NADP + 3'-Hydroxyflavanone (rxn05097; conditional)
NADPH + O2 + H+ + 3'-Hydroxyflavanone => H2O + NADP + 3',5'-Dihydroxyflavanone (rxn05098; conditional)
FAD + L-Aspartate <=> FADH2 + Iminoaspartate (rxn05227; gapfilling)
NADPH + S-Adenosyl-L-methionine + 2dmmq7 <=> NADP + S-Adenosyl-homocysteine + mql7 (rxn05266; gapfilling)
NAD + 1-4-Dihydroxy-2-naphthoate + all-trans-Heptaprenyl diphosphate => NADH + CO2 + PPi + H+ + 2dmmq7 (rxn05267; gapfilling)
14 NADPH + Acetyl-CoA + 20 H+ + 7 Malonyl-CoA => 6 H2O + 14 NADP + 8 CoA + 7 CO2 + Palmitate (rxn05291; gapfilling)
0.884 dATP + 0.6692 dGTP + 0.6684 dCTP + 0.8807 TTP => 3.1023 PPi + DNA (rxn05294; conditional)
  requires: Chromosome partition protein smc AND DNA topoisomerase I (EC 5.99.1.2) AND Helicase loader DnaI AND Single-stranded DNA-binding protein AND Replicative DNA helicase (EC 3.6.1.-) [SA14-24] AND DNA gyrase subunit B (EC 5.99.1.3) AND DNA ligase (EC 6.5.1.2) AND DNA primase DnaG AND DNA polymerase III beta subunit (EC 2.7.7.7) AND DNA polymerase III chi subunit (EC 2.7.7.7) AND DNA primase-like protein AND DNA-binding protein HBsu AND Segregation and condensation protein A AND DNA polymerase III delta subunit (EC 2.7.7.7) AND ATP-dependent DNA helicase UvrD/PcrA AND DNA polymerase III epsilon subunit (EC 2.7.7.7) AND Helicase PriA essential for oriC/DnaA-independent DNA replication AND Topoisomerase IV subunit B (EC 5.99.1.-) AND DNA polymerase III alpha subunit (EC 2.7.7.7) AND DNA polymerase III subunits gamma and tau (EC 2.7.7.7) AND DNA polymerase III theta subunit (EC 2.7.7.7) AND Chromosomal replication initiator protein DnaA AND DNA polymerase III delta prime subunit (EC 2.7.7.7) AND DNA polymerase III psi subunit (EC 2.7.7.7) AND DNA primase (EC 2.7.7.-) AND Segregation and condensation protein B AND ATP-dependent DNA ligase (EC 6.5.1.1) AND DNA polymerase III polC-type (EC 2.7.7.7) AND DNA gyrase subunit A (EC 5.99.1.3) AND DNA polymerase II (EC 2.7.7.7) AND Topoisomerase IV subunit A (EC 5.99.1.-)
0.7706 ATP + 0.9496 GTP + 0.5853 CTP + 0.6331 UTP => 2.9386 PPi + mRNA (rxn05295; conditional)
  requires: Ribonuclease P protein component (EC 3.1.26.5) AND Ribonuclease III (EC 3.1.26.3) AND RNA polymerase sigma factor RpoD AND Two-component sensor kinase SA14-24 AND tRNA nucleotidyltransferase (EC 2.7.7.21) (EC 2.7.7.25) AND DNA-directed RNA polymerase alpha subunit (EC 2.7.7.6) AND DNA-directed RNA polymerase beta subunit (EC 2.7.7.6) AND Transcription termination protein NusA AND tRNA (cytosine34-2'-O-)-methyltransferase (EC 2.1.1.-) AND Two-component response regulator SA14-24 AND tRNA (Guanine37-N1) -methyltransferase (EC 2.1.1.31) AND tRNA (5-methylaminomethyl-2-thiouridylate)-methyltransferase (EC 2.1.1.61)
0.4928 L-Glutamate + 0.7723 Glycine + 0.5051 L-Alanine + 0.6114 L-Lysine + 0.2801 L-Aspartate + 0.3653 L-Arginine + 0.4928 L-Glutamine + 0.4091 L-Serine + 0.2145 L-Methionine + 0.1028 L-Tryptophan + 0.3329 L-Phenylalanine + 0.2097 L-Tyrosine + 0.1073 L-Cysteine + 0.6555 L-Leucine + 0.1546 L-Histidine + 0.3041 L-Proline + 0.2801 L-Asparagine + 0.5807 L-Valine + 0.3526 L-Threonine + 0.5107 L-Isoleucine => Protein (rxn05296; conditional)
  requires: SSU ribosomal protein S13p (S18e) AND LSU ribosomal protein L23p (L23Ae) AND SSU ribosomal protein S19p (S15e) AND Firmicutes ribosomal L7Ae family protein AND SSU ribosomal protein S14p (S29e) AND LSU ribosomal protein L2p (L8e) AND SSU ribosomal protein S2p (SAe) AND Methionyl-tRNA synthetase (EC 6.1.1.10) AND SSU ribosomal protein S12p (S23e) AND Arginyl-tRNA synthetase (EC 6.1.1.19) AND SSU ribosomal protein S6p AND Isoleucyl-tRNA synthetase (EC 6.1.1.5) AND LSU ribosomal protein L28p AND SSU ribosomal protein S11p (S14e) AND LSU ribosomal protein L17p AND LSU ribosomal protein L30p (L7e) AND LSU ribosomal protein L4p (L1e) AND LSU ribosomal protein L25p AND tRNA(Ile)-lysidine synthetase AND LSU ribosomal protein L1p (L10Ae) AND SSU ribosomal protein S17p (S11e) AND LSU ribosomal protein L35p AND LSU ribosomal protein L34p AND LSU ribosomal protein L36p AND LSU ribosomal protein L13p (L13Ae) AND LSU ribosomal protein L33p AND Aspartyl-tRNA synthetase (EC 6.1.1.12) AND SSU ribosomal protein S20p AND Valyl-tRNA synthetase (EC 6.1.1.9) AND Prolyl-tRNA synthetase (EC 6.1.1.15) AND SSU ribosomal protein S21p AND Glycyl-tRNA synthetase alpha chain (EC 6.1.1.14) AND LSU ribosomal protein L22p (L17e) AND LSU ribosomal protein L7/L12 (P1/P2) AND Leucyl-tRNA synthetase (EC 6.1.1.4) AND LSU ribosomal protein L7p/L12p (P1/P2) AND Histidyl-tRNA synthetase (EC 6.1.1.21) AND LSU ribosomal protein L3p (L3e) AND LSU ribosomal protein L20p AND Asparaginyl-tRNA synthetase (EC 6.1.1.22) AND tRNA(Ile)-lysidine synthetase (EC 6.3.4.19) AND LSU ribosomal protein L32p AND SSU ribosomal protein S4p (S9e) AND Aspartyl-tRNA(Asn) amidotransferase subunit C (EC 6.3.5.6) AND LSU ribosomal protein L11p (L12e) AND Aspartyl-tRNA(Asn) amidotransferase subunit A (EC 6.3.5.6) AND LSU ribosomal protein L14p (L23e) AND Methionyl-tRNA formyltransferase (EC 2.1.2.9) AND SSU ribosomal protein S10p (S20e) AND LSU ribosomal protein L15p (L27Ae) AND SSU ribosomal protein S16p AND Tryptophanyl-tRNA synthetase (EC 6.1.1.2) AND LSU ribosomal protein L27p AND Cysteinyl-tRNA synthetase (EC 6.1.1.16) AND SSU ribosomal protein S8p (S15Ae) AND Tyrosyl-tRNA synthetase (EC 6.1.1.1) AND LSU ribosomal protein L18p (L5e) AND SSU ribosomal protein S5p (S2e) AND LSU ribosomal protein L16p (L10e) AND SSU ribosomal protein S3p (S3e) AND LSU ribosomal protein L24p (L26e) AND Glycyl-tRNA synthetase beta chain (EC 6.1.1.14) AND Seryl-tRNA synthetase (EC 6.1.1.11) AND SSU ribosomal protein S7p (S5e) AND LSU ribosomal protein L19p AND Lysyl-tRNA synthetase (class II) (EC 6.1.1.6) AND Alanyl-tRNA synthetase (EC 6.1.1.7) AND LSU ribosomal protein L31p AND Phenylalanyl-tRNA synthetase beta chain (EC 6.1.1.20) AND Threonyl-tRNA synthetase (EC 6.1.1.3) AND LSU ribosomal protein L29p (L35e) AND Aspartyl-tRNA(Asn) amidotransferase subunit B (EC 6.3.5.6) AND SSU ribosomal protein S15p (S13e) AND LSU ribosomal protein L10p (P0) AND Glutamyl-tRNA synthetase (EC 6.1.1.17) AND SSU ribosomal protein S18p AND Phenylalanyl-tRNA synthetase alpha chain (EC 6.1.1.20) AND LSU ribosomal protein L5p (L11e) AND LSU ribosomal protein L21p AND SSU ribosomal protein S9p (S16e) AND LSU ribosomal protein L6p (L9e) AND LSU ribosomal protein L9p
Acetyl-CoA + carboxybiotin <=> Malonyl-CoA + BIOT (rxn05321; gapfilling)
Glycerol-3-phosphate + Menaquinone 7 <=> Glycerone-phosphate + mql7 (rxn05739; gapfilling)
12 NADPH + Acetyl-CoA + 17 H+ + 6 Malonyl-CoA => 5 H2O + 12 NADP + 7 CoA + 6 CO2 + Myristic acid (rxn05744; gapfilling)
NADH + H+ + Menaquinone 7 <=> NAD + mql7 (rxn05747; gapfilling)
2 H+ [extracellular] + FADH2 [cytosol] + Menaquinone 7 [cytosol] <=> FAD [cytosol] + 3 H+ [cytosol] + mql7 [cytosol] (rxn05749; gapfilling)
2 H+ + 2 Reducedferredoxin <=> 2 Oxidizedferredoxin + H2 (rxn05759; conditional)
  requires: (Periplasmic [FeFe] hydrogenase small subunit (EC 1.12.7.2) AND [FeFe] hydrogenase, cytoplasmic, one subunit form (EC 1.12.7.2) AND Periplasmic [FeFe] hydrogenase large subunit (EC 1.12.7.2)) OR (Periplasmic [Fe] hydrogenase small subunit (EC 1.12.7.2) AND Periplasmic [Fe] hydrogenase large subunit (EC 1.12.7.2) AND Membrane bound hydrogenase, NiFe-hydrogenase large subunit MbhL (EC 1.12.7.2) AND [Fe] hydrogenase, cytoplasmic, one subunit form (EC 1.12.7.2)) OR (Energy-conserving hydrogenase (ferredoxin), subunit D AND Energy-conserving hydrogenase (ferredoxin), subunit A AND Energy-conserving hydrogenase (ferredoxin), subunit F AND Energy-conserving hydrogenase (ferredoxin), subunit B AND Energy-conserving hydrogenase (ferredoxin), subunit C AND Energy-conserving hydrogenase (ferredoxin), subunit E) OR Membrane bound hydrogenase, NiFe-hydrogenase small subunit MbJ OR Membrane bound hydrogenase, NiFe-hydrogenase MbhK